Transcription factor: Bach2 (BTB and CNC homology, basic leucine zipper transcription factor 2)
Species: Mus musculus
Database: TRRUST v2
Content: regulatory links found by sentence-based text mining and checked by hand

Repressed targets (1):
- Prdm1 (PR domain containing 1, with ZNF domain): PMID 17046816, 21296099
